Regulon: CueR regulon
Species: Pseudomonas aeruginosa PAO1
Database: RegPrecise 3
Biological process: Copper resistance
Effector: Copper ion, (Cu+)
Regulator family: MerR
Regulator locus tag: PA4778
Regulog: CueR - Pseudomonadaceae
Regulator type: Transcription factor
Regulation mode: activator (repressor)
Size: 4 genes in 2 operons
Method: comparative genomics reconstruction; positions are relative to the first gene's start codon

Regulated operons:
- copA. Site: ACCTTGACACGATGTCAAGGC at -97 (score 4.9). Genes: copA (PA3920): Copper-translocating P-type ATPase (EC 3.6.3.4).
- PA3523-PA3522-PA3521. Site: ACCTTGCCAAGGTGTCAAGGT at -89 (score 5.1). Genes: PA3523: RND efflux system, membrane fusion protein; PA3522: RND efflux system, inner membrane transporter; PA3521: RND efflux system, outer membrane protein.
